Transferred to 1.14.14.80
EC 1.14.13.205
Class: Oxidoreductases > Acting on paired donors, with incorporation or reduction of molecular oxygen > With NADH or NADPH as one donor, and incorporation of one atom of oxygen into the other donor

[Comment]
- Transferred entry: long-chain fatty acid omega-monooxygenase. Now EC 1.14.14.80, long-chain fatty acid omega-monooxygenase

[History]
- EC 1.14.13.205 created 2015, deleted 2018
